MetR - Various betaproteobacteria
Various betaproteobacteria, RegPrecise 3

Biological process: Methionine biosynthesis
Effector: Homocysteine
Regulator family: LysR
Regulator type: Transcription factor
Regulation mode: repressor (activator)
Genomes: Thiobacillus denitrificans (2 genes); Neisseria meningitidis MC58 (3 genes); Nitrosomonas europaea ATCC 19718 (2 genes); Chromobacterium violaceum ATCC 12472 (2 genes); Methylobacillus flagellatus KT (2 genes); Nitrosospira multiformis ATCC 25196 (2 genes); Laribacter hongkongensis HLHK9 (2 genes); Methylotenera mobilis JLW8 (2 genes)
Most common sites: ATGAATTTTATTCAT, ATGAATAAAATTCAT, ATGAGTGTTATTCAT, ATGAATAACACTCAT, ATTAGAAATTTTCAT, TTGAAATTGACTCAT

Regulated gene orthologs, most conserved first:
- metE (5-methyltetrahydropteroyltriglutamate--homocysteine methyltransferase (EC 2.1.1.14)): 8 of 8 genomes (Tbd_2286, NMB0944, NE1436, CV3604, Mfla_2571, Nmul_A2634, LHK_00469, Mmol_0966)
- metR (Homocysteine-responsive transcriptional regulator of methionine metabolism, LysR family): 8 of 8 genomes (Tbd_2285, NMB2055, NE1435, CV3603, Mfla_2570, Nmul_A2635, LHK_00468, Mmol_0965)
- metF (5,10-methylenetetrahydrofolate reductase (EC 1.5.1.20)): 1 of 8 genomes (NMB0943)
